Oncolyic Virotherapy for Prostate Cancer: Lighting a Fire in Winter
Oncolyic Virotherapy for Prostate Cancer: Lighting a Fire in Winter. Gongwei Wang, et al. Int J Mol Sci. 2022 Oct;23(20):12647. PMC9603894, F1

The OVs can specifically lyse tumor cells, sparing normal cells. Following viral infection, most normal cells activate the antiviral pathway, thereby controlling the infection. The antiviral mechanism can be triggered by activating the Toll-like receptor and RIG-I-like receptor signaling by viral PAMPs, which might include viral nucleic acids. Once the virus is detected, a signaling cascade of several IFN components JAK, STAT and interferon regulatory factor 9 (IRF9) leads to a programmed transcription pathway that limits the spread of the virus and can target infected cells for apoptosis or necrosis. Local IFN production induced by the innate immune response to viral infection may also contribute to antiviral activity via IFNR. Type I IFN signals through the JAK-STAT signaling pathway lead to the upregulation of cell cycle regulators, such as PKR and IRF7. These regulators limit viral spread by binding to viral particles and triggering the type I IFN transcriptional pathway, promoting aborted apoptosis and cytokine production in infected cells.

Automatic matches of the figure's words to Homo sapiens gene names (unchecked): IRF7, IRF3, TRAF3, IFNR
Automatic matches of the figure's words to Mus musculus gene names (unchecked): Rig1, Irf7, Irf3, Traf3
